alisol B
Xenopus laevis, Comparative Toxicogenomics Database, MeSH C457232

Effects on cell and tissue processes:
- alisol B affects G protein-coupled serotonin receptor activity, in Oocytes (PMID 20307506)
